A compound

[Properties]
Formula: C15H22O
Exact mass: 218.1671
Mol weight: 218.33

[Classification]
Phytochemical compounds > Terpenoids > Sesquiterpenoids (C15) > Others

This compound is alpha-Vetivone.
KEGG compound C09744

[Cross-references]
CAS: 15764-04-2
PubChem: 11932
KNApSAcK: C00003198
NIKKAJI: J9.661J
